4-amino-4-deoxy-alpha-L-arabinose undecaprenyl phosphate biosynthesis in Salmonella heidelberg (strain SL476)

Class: Glycolipid biosynthesis

Sub-pathway: 4-amino-4-deoxy-alpha-L-arabinose undecaprenyl phosphate from UDP-4-deoxy-4-formamido-beta-L-arabinose and undecaprenyl phosphate
Step 1 of 2: Undecaprenyl-phosphate 4-deoxy-4-formamido-L-arabinose transferase, gene arnC (SeHA_C2538), UniProt B4TBG5, EC 2.4.2.53
  UDP-4-deoxy-4-formamido-beta-L-arabinose + di-trans,octa-cis-undecaprenyl phosphate = 4-deoxy-4-formamido-alpha-L-arabinopyranosyl di-trans,octa-cis-undecaprenyl phosphate + UDP [RHEA:27722]
  Location: Cell inner membrane; Multi-pass membrane protein
  Evidence for the pathway: by sequence model
Step 2 of 2: Probable 4-deoxy-4-formamido-L-arabinose-phosphoundecaprenol deformylase ArnD, gene arnD (SeHA_C2540), UniProt B4TBG7, EC 3.5.1.n3
  4-deoxy-4-formamido-alpha-L-arabinopyranosyl di-trans,octa-cis-undecaprenyl phosphate + H2O = 4-amino-4-deoxy-alpha-L-arabinopyranosyl di-trans,octa-cis-undecaprenyl phosphate + formate [RHEA:27734]
  Evidence for the pathway: by sequence model
